kri1 (ZFIN:ZDB-GENE-040915-3)
Organism: Danio rerio
Type: Gene Ontology causal activity model

Annotated activities:
- kri1 acts causally upstream of or within ribosome biogenesis [mutant phenotype: PMID 26138676]
- kri1 acts causally upstream of or within definitive hemopoiesis [mutant phenotype: PMID 26138676]